TDRD7 protein (gene TDRD7, UniProt A6QLE1, BMDBP01722)

Organism: Bos taurus
Type: enzyme
General function: Involved in nucleic acid binding

Associated metabolites:
trans-Aconitic acid